Transport systems of one family in the Transporter Classification Database (Transmembrane 1-electron transfer carriers).

Extracellular electron transfer chain, (EET) possibly consisting of an 8 protein system, all constituents of which are encoded within a single gene cluster (Light et al. 2018). Some of these proteins may serve as auxiliary proteins rather than direct electron transfer proteins. One such protein is AbpE (i.e., Q8XQC0; DUF2271) which posttranslationally flavinylates EET proteins (Méheust et al. 2021). Flavin transferases catalyze the transfer of the FMN moiety of FAD to the hydroxyl group of a threonine residue in a target flavoprotein. See family description for more details.
  Example: ETT of Listeria monocytogenes FmnA, 266 aas and 6 TMSs; DmkA, 319 aas and 9 TMSs, Q8Y438 (hits ABC-type porters) FmnB, 360 aas and 1 N-terminal TMS, (an FAD:protein FMM transferase), Q8Y437 PplA, 299 aas and 1 N-erminal TMS, Q8Y436 Ndh2, 628 aas and 4-6 TMSs, Q8Y435 EetA, 144 aas and 1 N-terminal TMSs, Q8Y434 EetB, 180 aas and 5 TMSs, Q927J9 (hits 2.A.87.3.1 with 35% identity) DmkB, 326 aas and 3 putative TMSs, Q8Y433
  Substrates: electron
  Proteins: Q8Y438 - Lmo2635 protein - Listeria monocytogenes; Q8Y437 - FAD:protein FMN transferase - Listeria monocytogenes; Q8Y436 - Lmo2637 protein - Listeria monocytogenes; Q8Y435 - Lmo2638 protein - Listeria monocytogenes; Q8Y434 - Lmo2639 protein - Listeria monocytogenes; Q927J9 - Lmo2640 protein - Listeria monocytogenes; Q8Y433 - Lmo2641 protein - Listeria monocytogenes

The entry described above is The Flavin-based Extracellular Electron Transfer (F-EET) Family (TC 5.B.14).